AgrA regulon
Staphylococcus epidermidis ATCC 12228, RegPrecise 3

Biological process: Virulence; Quorum sensing
Regulator family: LytTR
Regulator locus tag: SE1638
Regulog: AgrA - Staphylococcaceae
Regulator type: Transcription factor
Regulation mode: activator
Size: 4 genes in 1 operons
Method: comparative genomics reconstruction; positions are relative to the first gene's start codon

Regulated operons:
- agrB-agrD-agrC-agrA. Site: ACACTTAGG-(12)-ACAGTTAGG at -92 (score 8.7). Genes: agrB (SE1635): quorum sensig autoregualated system, secretory protein for the AgrD export and processing; agrD (SE1636): quorum sensig autoregualated system, signaling peptide; agrC (SE1637): quorum sensig autoregualated system, two-component system sensor kinase; agrA (SE1638): quorum sensig autoregualated system, response regulator.
